Pathway figure: Ethylene-mediated hydropatterning models
Paper: Shaping with water: linking moisture perception to development in plant roots. William P. Dwyer, et al. BMC Biol. 2026;24(NA). PMC12895751, F5

Caption: Ethylene-mediated hydropatterning models. A Ethylene biosynthetic pathway and simplified downstream signaling response. Enzymes and genes are represented in gray boxes. B Ethylene (in red) mediates air-side repression of LR formation under limited gas diffusion through tissue and the aqueous phase (in blue). C Ethylene (in red) mediates air-side repression under homogeneous gas concentrations at the response level via an unknown mechanism. Root cross-section adapted from Dolan et al. Development [85]
